Drug group: Tamoxifene-type antineoplastic
KEGG drug group DG01620

Class:
- Antineoplastic
- DG01585  Estrogen receptor antagonist

Members:
- Tamoxifen
- D08559  Tamoxifen (INN)
- D00966  Tamoxifen citrate (JP19/USP)  <JP/US>
- Toremifene
- D08620  Toremifene (INN)
- D00967  Toremifene citrate (JAN/USAN)  <JP/US>
- Droloxifene
- D03911  Droloxifene (USAN/INN)
- D03912  Droloxifene citrate (USAN)
- D01853  Miproxifene phosphate (JAN)
- D02758  Acolbifene hydrochloride (USAN)
- D02993  Arzoxifene hydrochloride (USAN)
- D04496  Idoxifene (USAN/INN)
- D05106  Nafoxidine hydrochloride (USAN)
- D05192  Nitromifene citrate (USAN)
- D06084  Tesmilifene hydrochloride (USAN)
- D06245  Trioxifene mesylate (USAN)
- D06551  Afimoxifene (USAN/INN)
- D09380  Sivifene (USAN/INN)
